Olfr183 (MGI:MGI:3030017)
GO-CAM causal activity model. Organism: Mus musculus.

Annotated activities:
- Or5h17 acts causally upstream of or within sensory perception of smell [sequence alignment: PMID 14611657]
- Or5h17 acts causally upstream of or within G protein-coupled receptor signaling pathway [sequence alignment: PMID 14611657]
- Or5h17 has olfactory receptor activity [sequence alignment: PMID 14611657]
Other statements:
- Or5h17 (located in membrane) [sequence alignment: PMID 14611657]